Organism: Burkholderia mallei (strain NCTC 10229)

Sub-pathway: succinate from succinyl-CoA (ligase route)
Step 1 of 1: Succinate--CoA ligase [ADP-forming] subunit beta, gene sucC (BMA10229_A2401), UniProt A2S8U3, EC 6.2.1.5
  succinyl-CoA + ADP + phosphate => succinate + ATP + CoA [RHEA:17661]
  succinyl-CoA + GDP + phosphate => GTP + succinate + CoA [RHEA:22120]
  Cofactors: Mg(2+)
  Evidence for the pathway: by sequence model

Pathway: tricarboxylic acid cycle (carbohydrate metabolism) in Burkholderia mallei (strain NCTC 10229).
